Organism: Mus musculus
Source: CORUM
Cell line: gastric mucosa
Purification: coimmunoprecipitation
Reference: PMID 20686710

Subunits (2):
- Capn9 (calpain 9): Calpain-9
- Capn8 (calpain 8): Calpain-8

Complex: G-calpain
Functions: proteolysis
